bacteriochlorophyllide d C-12(1)-methyltransferase
Rhea reaction RHEA:49168

Enzyme classification: EC 2.1.1.331, bacteriochlorophyllide d C-12(1)-methyltransferase
Equation: 8-ethyl-12-methyl-3-vinylbacteriochlorophyllide d + S-adenosyl-L-methionine = 8,12-diethyl-3-vinylbacteriochlorophyllide d + S-adenosyl-L-homocysteine + H(+)
Participants:
- 8-ethyl-12-methyl-3-vinylbacteriochlorophyllide d [3-vinylbacteriochlorophyllide d(1−)]: CHEBI:90963; formula C33H31MgN4O3, charge -1; SMILES C=Cc1c(C)c2n3c1=CC1=[N+]4C(=Cc5c(C)c6c7n5[Mg-2]34[N+]3=C(C=2)[C@@H](C)[C@H](CCC(=O)[O-])C3=C7CC6=O)C(CC)=C1C
- S-adenosyl-L-methionine [S-adenosyl-L-methionine zwitterion]: CHEBI:59789; formula C15H23N6O5S, charge 1; SMILES C[S+](CC[C@H]([NH3+])C(=O)[O-])C[C@H]1O[C@@H](n2cnc3c(N)ncnc32)[C@H](O)[C@@H]1O
- 8,12-diethyl-3-vinylbacteriochlorophyllide d [8,12-diethyl-3-vinylbacteriochlorophyllide d(1−)]: CHEBI:90964; formula C34H33MgN4O3, charge -1; SMILES C=Cc1c(C)c2n3c1=CC1=[N+]4C(=Cc5c(CC)c6c7n5[Mg-2]34[N+]3=C(C=2)[C@@H](C)[C@H](CCC(=O)[O-])C3=C7CC6=O)C(CC)=C1C
- S-adenosyl-L-homocysteine [S-adenosyl-L-homocysteine zwitterion]: CHEBI:57856; formula C14H20N6O5S, charge 0; SMILES Nc1ncnc2c1ncn2[C@@H]1O[C@H](CSCC[C@H]([NH3+])C(=O)[O-])[C@@H](O)[C@H]1O
- H(+) [hydron]: CHEBI:15378; formula H, charge 1; SMILES [H+]
Reaction SMILES (left to right): C=CC1=C(C)/C2=C/C3=[N+]4C(=C5CC(=O)C6=C5N5C(=C\6C)/C=C6/C(CC)=C(C)C7=[N+]6[Mg-2]54N2/C1=C\7)[C@@H](CCC(=O)[O-])[C@@H]3C.C[S+](CC[C@H]([NH3+])C(=O)[O-])C[C@H]1O[C@@H](N2C=NC3=C2N=CN=C3N)[C@H](O)[C@@H]1O>>C=CC1=C(C)/C2=C/C3=[N+]4C(=C5CC(=O)C6=C5N5C(=C\6CC)/C=C6/C(CC)=C(C)C7=[N+]6[Mg-2]54N2/C1=C\7)[C@@H](CCC(=O)[O-])[C@@H]3C.NC1=NC=NC2=C1N=CN2[C@@H]1O[C@H](CSCC[C@H]([NH3+])C(=O)[O-])[C@@H](O)[C@H]1O.[H+]
Status: approved, chemically balanced.
Cross-references: MetaCyc RXN-17430; KEGG R11507

Enzymes curated in Swiss-Prot (1 proteins, 1 organisms):
- Chlorobaculum tepidum (strain ATCC 49652 / DSM 12025 / NBRC 103806 / TLS) (Chlorobium tepidum): bchR, Bacteriochlorophyllide d C-12(1)-methyltransferase (Q8KCU0; experimental; PMID:17586634)

Literature: PMID:17586634
